Reaction: NADH + H+ + O2 + 5-Hydroxynicotinic acid <-> NAD+ + 2-(Acetamido)succinate (SABIO-RK)

Pseudomonas sp.: 3-hydroxy-2-methylpyridinecarboxylate dioxygenase (EC 1.14.13.242), O08453. Source: Use of 8-substituted-FAD analogues to investigate the hydroxylation mechanism of the flavoprotein 2-methyl-3-hydroxypyridine-5-carboxylic acid oxygenase (PMID 15049701).
  O2 + 5-Hydroxynicotinic acid + NADH => 2-(Acetamido)succinate + NAD+; activated by 8-CN-FAD
  5-Hydroxynicotinic acid + NADH + O2 => 2-(Acetamido)succinate + NAD+; activated by 8-Cl-FAD
  O2 + NADH + 5-Hydroxynicotinic acid => NAD+ + 2-(Acetamido)succinate; activated by 8-OCH3-FAD
  NADH + 5-Hydroxynicotinic acid + O2 => NAD+ + 2-(Acetamido)succinate; activated by 8-NH2-FAD
  NADH + O2 + 5-Hydroxynicotinic acid => 2-(Acetamido)succinate + NAD+; activated by FAD